# TRAPPIII complex
Organism: Drosophila melanogaster
Complex Portal accession: CPX-2279
Also called: Transport protein particle III complex

Multimeric vesicle tethering complex involved in vesicle transport between endoplasmic reticulum and Golgi compartments and in the regulation of COPI vesicle coating. Acts as guanine exchange factors towards Rab proteins, primarily activates Rab1 (O18332), a master regulator of both the early secretory pathway and autophagy.

Gene Ontology: TRAPPIII protein complex (GO:1990072); endoplasmic reticulum to Golgi vesicle-mediated transport (GO:0006888); guanyl-nucleotide exchange factor activity (GO:0005085); Golgi apparatus (GO:0005794)

Components:
- CG9067 (UniProt A1Z8I0), 1 copy
- Trs31 (UniProt Q7K2Q8), 1 copy
- gry (UniProt Q8IRE3), 1 copy
- CG4953 (Probable trafficking protein particle complex subunit 13 homolog, UniProt Q95TN1)
- Bet5 (UniProt Q9VA95), 1 copy
- Trs33 (UniProt Q9VF82), 1 copy
- Trs23 (UniProt Q9VLI9), 1 copy
- CG11396 (UniProt Q9VPB6)
- Bet3 (UniProt Q9VSY8), 2 copies
- Trs20 (Probable trafficking protein particle complex subunit 2, UniProt Q9VUZ1), 1 copy
- l(3)76BDm (UniProt Q9VW22), 1 copy

Comment: PSI-XML 2.5 interaction id 795
PDB structures: 7B6R, 7B6X, 7B6D
EMDB maps: EMD-12057, EMD-12052, EMD-12056, 7B70, EMD-12063
Evidence: biological system reconstruction evidence based on inference from background scientific knowledge used in manual assertion (ECO:0005547)
References: PMID 34018214, PMID 25453831, PMID 29273580